MRGBP: pathway-derived functional interactions
Reactome functional interaction network. Organism: Homo sapiens.

- MRGBP acts on [catalysis] H4C1.
- MRGBP is acted on by [expression control] CTCF, RAD21.
- MRGBP is functionally linked, without direction, to [same complex] ACTB, ACTL6A, BRD8, DMAP1, EP400, EPC1, ING3, KAT5, MEAF6, MORF4L1, MORF4L2, RUVBL1, RUVBL2, TRRAP, VPS72, YEATS4.